Cyclic GMP
Sus scrofa, Comparative Toxicogenomics Database, MeSH D006152

Cyclic GMP results in increased activity of protein:
- PRKG1 (PMID 18037907)

Interactions in context:
- PDE5 protein results in increased degradation of Cyclic GMP (PMID 18669600)
- PDE6C protein results in increased degradation of Cyclic GMP (PMID 18669600)
